Type: protein
Organism: Homo sapiens

Curated causal relations that act on it:
- CDK1 (Cyclin-dependent kinase 1) destabilizes [this protein] by phosphorylation at Thr62 (RRPESFTtPEGPKPR).
  Evidence (PMID 18490441; Homo sapiens): Phosphorylation of threonine 61 by cyclin a/Cdk1 triggers degradation of stem-loop binding protein at the end of S phase
- CSNK2A1 (Casein kinase II subunit alpha) destabilizes [this protein] by phosphorylation at Thr61 (ERRPESFtTPEGPKP); target modified by phosphorylation:Thr62.
  Evidence (PMID 18490441; Homo sapiens): Phosphorylation of Thr61 is necessary for subsequent phosphorylation of Thr60 by CK2 in vitro. Inhibitors of CK2 also prevent degradation of [this protein] at the end of S phase. Thus, phosphorylation of Thr61 by cyclin A/Cdk1 primes phosphorylation of Thr60 by CK2 and is responsible for initiating [this protein] degradation.
- CyclinA2/CDK2 (complex: CCNA2, CDK2) destabilizes [this protein] by phosphorylation at Thr62 (RRPESFTtPEGPKPR).
  Evidence (PMID 18490441; Homo sapiens, HeLa cell): Phosphorylation of threonine 61 by cyclin a/Cdk1 triggers degradation of stem-loop binding protein at the end of S phase

Regulated entity: SLBP
Identifier: Q14493
Protein name: Histone RNA hairpin-binding protein